Organism: Serratia proteamaculans (strain 568)

Member: Thiazole synthase, gene thiG (Spro_0280), UniProt A8G8F0, EC 2.8.1.10
  [ThiS sulfur-carrier protein]-C-terminal-Gly-aminoethanethioate + 2-iminoacetate + 1-deoxy-D-xylulose 5-phosphate = [ThiS sulfur-carrier protein]-C-terminal Gly-Gly + 2-[(2R,5Z)-2-carboxy-4-methylthiazol-5(2H)-ylidene]ethyl phosphate + 2 H2O + H(+) [RHEA:26297]
  Location: Cytoplasm
  Evidence for the pathway: by sequence model
Member: tRNA sulfurtransferase, gene thiI (Spro_1081), UniProt A8GAP5, EC 2.8.1.4
  [ThiI sulfur-carrier protein]-S-sulfanyl-L-cysteine + a uridine in tRNA + 2 reduced [2Fe-2S]-[ferredoxin] + ATP + H(+) = [ThiI sulfur-carrier protein]-L-cysteine + a 4-thiouridine in tRNA + 2 oxidized [2Fe-2S]-[ferredoxin] + AMP + diphosphate [RHEA:24176]
  [ThiS sulfur-carrier protein]-C-terminal Gly-Gly-AMP + S-sulfanyl-L-cysteinyl-[cysteine desulfurase] + AH2 = [ThiS sulfur-carrier protein]-C-terminal-Gly-aminoethanethioate + L-cysteinyl-[cysteine desulfurase] + A + AMP + 2 H(+) [RHEA:43340]
  Location: Cytoplasm
  Function: Catalyzes the ATP-dependent transfer of a sulfur to tRNA to produce 4-thiouridine in position 8 of tRNAs, which functions as a near-UV photosensor. Also catalyzes the transfer of sulfur to the sulfur carrier protein ThiS, forming ThiS-thiocarboxylate. This is a step in the synthesis of thiazole, in the thiamine biosynthesis pathway. The sulfur is donated as persulfide by IscS.
  Evidence for the pathway: by sequence model

Sub-pathway: 4-methyl-5-(2-phosphoethyl)-thiazole from 5-(2-hydroxyethyl)-4-methylthiazole
Step 1 of 1: Hydroxyethylthiazole kinase, gene thiM (Spro_3578), UniProt A8GHT4, EC 2.7.1.50
  5-(2-hydroxyethyl)-4-methylthiazole + ATP = 4-methyl-5-(2-phosphooxyethyl)-thiazole + ADP + H(+) [RHEA:24212]
  Cofactors: Mg(2+)
  Function: Catalyzes the phosphorylation of the hydroxyl group of 4-methyl-5-beta-hydroxyethylthiazole (THZ).
  Evidence for the pathway: by sequence model

Sub-pathway: thiamine phosphate from 4-amino-2-methyl-5-diphosphomethylpyrimidine and 4-methyl-5-(2-phosphoethyl)-thiazole
Step 1 of 1: Thiamine-phosphate synthase, gene thiE (Spro_0283), UniProt A8G8F3, EC 2.5.1.3
  2-[(2R,5Z)-2-carboxy-4-methylthiazol-5(2H)-ylidene]ethyl phosphate + 4-amino-2-methyl-5-(diphosphooxymethyl)pyrimidine + 2 H(+) = thiamine phosphate + CO2 + diphosphate [RHEA:47844]
  2-(2-carboxy-4-methylthiazol-5-yl)ethyl phosphate + 4-amino-2-methyl-5-(diphosphooxymethyl)pyrimidine + 2 H(+) = thiamine phosphate + CO2 + diphosphate [RHEA:47848]
  4-methyl-5-(2-phosphooxyethyl)-thiazole + 4-amino-2-methyl-5-(diphosphooxymethyl)pyrimidine + H(+) = thiamine phosphate + diphosphate [RHEA:22328]
  Cofactors: Mg(2+)
  Evidence for the pathway: by sequence model

Pathway: thiamine diphosphate biosynthesis (cofactor biosynthesis) in Serratia proteamaculans (strain 568).
